Organism: Theileria parva Muguga
Source: Library of Apicomplexan Metabolic Pathways (LAMP)

Enzymes:
- Choline kinase; EC Number: 2.7.1.32; Gene id: TP01_0546
- Choline kinase; EC Number: 2.7.1.32; Gene id: TP01_0942
- Choline kinase; EC Number: 2.7.1.32; Gene id: TP02_0655
- Choline kinase; EC Number: 2.7.1.32; Gene id: TP02_0656
- Choline kinase; EC Number: 2.7.1.32; Gene id: TP02_0657
- Choline kinase; EC Number: 2.7.1.32; Gene id: TP02_0658
- Choline kinase; EC Number: 2.7.1.32; Gene id: TP02_0659
- Choline kinase; EC Number: 2.7.1.32; Gene id: TP02_0660
- Choline-phosphate cytidylyltransferase; EC Number: 2.7.7.15; Gene id: TP02_0826
- Diacylglycerol choline phosphotransferase; EC Number: 2.7.8.2; Gene id: TP01_1171
- Phospholipase A2; EC Number: 3.1.1.4; Gene id: TP01_1049
- Phospholipase A2; EC Number: 3.1.1.4; Gene id: TP03_0786
- Phospholipase A2; EC Number: 3.1.1.4; Gene id: TP04_0897
- Lysohospholipase; EC Number: 3.1.1.5; Gene id: TP01_0667
- Lysohospholipase; EC Number: 3.1.1.5; Gene id: TP01_1185
- Lysohospholipase; EC Number: 3.1.1.5; Gene id: TP03_0200
- Lysohospholipase; EC Number: 3.1.1.5; Gene id: TP03_0738
- Lysohospholipase; EC Number: 3.1.1.5; Gene id: TP03_0739
- Lysohospholipase; EC Number: 3.1.1.5; Gene id: TP04_0044
- Lysohospholipase; EC Number: 3.1.1.5; Gene id: TP04_0172
- Lysohospholipase; EC Number: 3.1.1.5; Gene id: TP04_0172
- Phospholipase C; EC Number: 3.1.4.3; Gene id: TP01_0775
- Glycerophosphodiester phosphodiesterase; EC Number: 3.1.4.46; Gene id: TP01_0659
- SEC14; EC Number: none; Gene id: TP02_0781
- SEC14; EC Number: none; Gene id: TP03_0129
- SEC14; EC Number: none; Gene id: TP04_0548
- SEC14; EC Number: none; Gene id: TP04_0899

This is the pathway Phosphatidylcholine metabolism

Phospholipids are crucial components of the cell membrane bilayers. Most of these phospholipids are composed of a diglyceride (diacylglycerol) moiety, a phosphate group and a simple organic molecule such as choline, serine or ethanolamine. The anionic phosphate group and polar groups such as choline forms the hydrophilic head and the fatty acid chains in diacylglycerol forms the hydrophobic tails in the membrane bilayer. A phospholipid with choline as simple organic molecule is phosphatidylcholine and it is also known as lecithin.
The apicomplexan parasites, Plasmodium falciparum and Toxoplasma gondii can de novo synthesise phospholipids such as phosphatidylcholine and phosphatidylethanolamine from choline and ethanolamine respectively [1, 2]. The analysis of the Piroplasma genomes showed that they can also de novo synthesise phosphatidylcholine from choline. They also possess the enzymes which catalyse the metabolism of the phospholipids. In contrast to T. gondii phosphatidylcholine metabolism pathway, Cryptosporidium and Piroplasma species do not possess the abilities to synthesise choline phosphate from O-phosphoethanolamine and betaine from choline. Unlike other apicomplexans incuding Babesia species, Theileria genomes have high copy numbers of choline kinase (8 copies in Theileria parva and 9 copies in Theileria annulata). Over expression of choline kinase in transformed cancer cell lines and the reversible blockage of cell proliferation with choline kinase inhibition [3] may suggest a role for choline kinase in pathogenesis of Theileria infection.
The bisthiozolium drug T16 was shown to selectively inhibit the de novo phosphatidylcholine biosynthesis pathway. It showed antibabesial activity with Babesia divergens and Babesia canis and antimalarial activity with P. falciparum [4]. This suggests that choline biosynthesis is a potential drug target not only for malaria, but also for Piroplasma infections.

Sources and fates of metabolites:
- substrate Choline, from Host
- substrate 1,2-Diacylglycerol, from Phosphatidylethanolamine metabolism
- product sn-glycerol-3P, used in Phosphatidylethanolamine metabolism
